MNXR157637: Galactolipid galactosyltransferase(20:5(5Z,8Z,11Z,14Z,17Z)/16:0)

Reaction: Digalactosyl-diacylglycerol(20:5(5Z,8Z,11Z,14Z,17Z)/16:0) (MNXM1092844) + 1,2-Diacyl-sn-glycerol (1-(9Z)-octadecenoyl,2-hexadecanoyl, 18:1(9Z)/16:0) (MNXM146745) = 1,2-Diacyl-3-O-galactosyl-sn-glycerol(20:5(5Z,8Z,11Z,14Z,17Z)/16:0) (MNXM1093377) + Monogalactosyldiacylglycerol (1-(9Z)-octadecenoyl,2-hexadecanoyl, 18:1(9Z)/16:0) (MNXM146593)
Not balanced or not checked.
Compounds:
- Digalactosyl-diacylglycerol(20:5(5Z,8Z,11Z,14Z,17Z)/16:0) (MNXM1092844; biggM:dgdg205n3160)
- 1,2-Diacyl-sn-glycerol (1-(9Z)-octadecenoyl,2-hexadecanoyl, 18:1(9Z)/16:0) (MNXM146745; biggM:12dgr1819Z160)
- 1,2-Diacyl-3-O-galactosyl-sn-glycerol(20:5(5Z,8Z,11Z,14Z,17Z)/16:0) (MNXM1093377; biggM:mgdg205n3160)
- Monogalactosyldiacylglycerol (1-(9Z)-octadecenoyl,2-hexadecanoyl, 18:1(9Z)/16:0) (MNXM146593; biggM:mgdg1819Z160)

The same reaction in each source database:
- BiGG GGGT_EPA_PALM_5_h (Galactolipid galactosyltransferase(20:5(5Z,8Z,11Z,14Z,17Z)/16:0)): 1,2-Diacyl-sn-glycerol (1-(9Z)-octadecenoyl,2-hexadecanoyl, 18:1(9Z)/16:0) + Digalactosyl-diacylglycerol(20:5(5Z,8Z,11Z,14Z,17Z)/16:0) = Monogalactosyldiacylglycerol (1-(9Z)-octadecenoyl,2-hexadecanoyl, 18:1(9Z)/16:0) + 1,2-Diacyl-3-O-galactosyl-sn-glycerol(20:5(5Z,8Z,11Z,14Z,17Z)/16:0)
